A KEGG ortholog group

Pathways:
  Neutrophil extracellular trap formation (map04613)
  Alcoholism (map05034)
  Viral carcinogenesis (map05203)

Diseases:
  Auriculocondylar syndrome (H01884)

Functional classification:
  KEGG Orthology (KO) > Brite Hierarchies > Protein families: genetic information processing > Chromosome and associated proteins
  Enzymes > 3. Hydrolases > 3.5  Acting on carbon-nitrogen bonds, other than peptide bonds > 3.5.1  In linear amides > 3.5.1.98  histone deacetylase
  Chromosome and associated proteins > Eukaryotic type > Histone modification proteins > HDACs (histone deacetylases) > Class II HDACs

The ortholog described above: histone deacetylase 9
KEGG ortholog K11409
Symbol: HDAC9
EC: 3.5.1.98

Genes in model organisms:
  Homo sapiens (human): HDAC9
  Mus musculus (house mouse): Hdac9
  Rattus norvegicus (rat): Hdac9
  Danio rerio (zebrafish): hdac9b

Cross-references:
  GO: 0004407

References:
  Sparrow DB et al. MEF-2 function is modified by a novel co-repressor, MITR. EMBO J 18:5085-98 (1999) doi:10.1093/emboj/18.18.5085
  Zhou X et al. Cloning and characterization of a histone deacetylase, HDAC9. Proc Natl Acad Sci U S A 98:10572-7 (2001) doi:10.1073/pnas.191375098
